Type: synthetic organic, approved drug

Targets:
1. bromodomain containing 4 [BRD4] (inhibitor, inhibition; pKd 6.8; human; PMID 24584101)
2. Janus kinase 1 [JAK1] (inhibitor, inhibition; pIC50 7.0; human; PMID 21106455)
3. Janus kinase 2 [JAK2] (inhibitor, inhibition; pIC50 8.5; human; PMID 21106455, 18394554)
4. Janus kinase 3 [JAK3] (inhibitor, inhibition; pIC50 6.0; human; PMID 21106455)
5. tyrosine kinase 2 [TYK2] (inhibitor, inhibition; pIC50 6.8; human; PMID 21106455)

Ligand: fedratinib